Organism: Mycobacterium marinum (strain ATCC BAA-535 / M)

Sub-pathway: O-acetyl-L-homoserine from L-homoserine
Step 1 of 1: Homoserine O-acetyltransferase, gene metXA (MMAR_1184), UniProt B2HDS6, EC 2.3.1.31
  L-homoserine + acetyl-CoA = O-acetyl-L-homoserine + CoA [RHEA:13701]
  Location: Cytoplasm
  Function: Transfers an acetyl group from acetyl-CoA to L-homoserine, forming acetyl-L-homoserine.
  Evidence for the pathway: by sequence model

Pathway: L-methionine biosynthesis via de novo pathway (amino-acid biosynthesis) in Mycobacterium marinum (strain ATCC BAA-535 / M).
